Neuropeptide Y receptor type 6 (gene NPY6R, UniProt Q61212, HMDBP13632); also called NPY6-R, Pancreatic polypeptide receptor 2, PP2

Organism: Mus musculus
Specific function: Receptor for neuropeptide Y and peptide YY. The rank order of affinity of this receptor for pancreatic polypeptides is NPY = PYY >= NPY (2-36) = [Leu-31, Pro-34] NPY > NPY (13-36) > PP. The activity of this receptor is mediated by G proteins that inhibits adenylate cyclase activity.
Domains: 7tm_1 (PF00001)

Pathways
Neuroactive ligand-receptor interaction (map04080)

Associated metabolites
Neuropeptide Y

Gene Ontology
Cellular component: plasma membrane; integral to membrane
Molecular function: pancreatic polypeptide receptor activity; peptide YY receptor activity; neuropeptide Y receptor activity

References
PMID 15489334, PMID 16141072, PMID 8663568, PMID 8910373